Reaction: Periplasmic lipopolysaccharide group O:11 with a long O antigen polysaccharide (MNXM1092081) [side 1] = Periplasmic lipopolysaccharide group O:11 with a long O antigen polysaccharide (MNXM1092081) [side 2]
Mass and charge balanced. Transport between compartments.
Compounds:
- Periplasmic lipopolysaccharide group O:11 with a long O antigen polysaccharide (MNXM1092081; biggM:LPS11__L)

The same reaction in each source database:
- BiGG: Periplasmic lipopolysaccharide group O:11 with a long O antigen polysaccharide [model boundary] = Periplasmic lipopolysaccharide group O:11 with a long O antigen polysaccharide [extracellular]
- BiGG: Periplasmic lipopolysaccharide group O:11 with a long O antigen polysaccharide [extracellular] = Periplasmic lipopolysaccharide group O:11 with a long O antigen polysaccharide [periplasm]

Names: Lipopolysaccharide with a long O-antigenconsisting of 15 repeat unitsgroup O:11 export; Lipopolysaccharide with long O-antigen consisting of 25 repeat units group O:11 lpt translocase via ATP binding cassette

Source identifiers: BiGG EX_LPS11__L_e, BiGG LPS11TL
MetaNetX MNXR156467
